hn (cpd11632) in ModelSEED biochemistry

SMILES *

Synonyms: Lichtquant; Light; Photon; a photon; foton; gamma; hnu; light

KEGG C00205; MetaCyc Light; ChEBI 30212; BiGG photon

Formed in:
- O2 + Renilla luciferin <=> CO2 + Oxidized Renilla luciferin + hn (rxn06321, EC 1.13.12.5)
- O2 + FMNH2 + RCHO <=> H2O + Carboxylic acid + FMN + hn (rxn06408, EC 1.14.14.3)
- 2 O2 + Latia luciferin + AH2 <=> H2O + CO2 + Formate + Oxidized Latia luciferin + A + hn (rxn06521, EC 1.14.99.21)
- ATP + O2 + Photinus luciferin <=> CO2 + PPi + AMP + H+ + Oxidized Photinus luciferin + hn (rxn06563, EC 1.13.12.7)
- O2 + Cypridina luciferin <=> CO2 + Oxidized Cypridina luciferin + hn (rxn06571, EC 1.13.12.6)
- O2 + Watasenia luciferin <=> CO2 + Oxidized Watasenia luciferin + hn (rxn06579, EC 1.13.12.8)
- O2 + Oplophorus luciferin <=> CO2 + Oxidized Oplophorus luciferin + hn (rxn07184, EC 1.13.12.13)
- Retinal <=> Iodopsin + hn (rxn15305)
- O2 + Dinoflagellate luciferin <=> H2O + hn + Oxidized dinoflagellate luciferin (rxn16415, EC 1.13.12.18)
- 2 O2 + Latia luciferin + Donor-H2 <=> H2O + CO2 + Formate + H+ + Oxidized Latia luciferin + hn + Acceptor (rxn17132, EC 1.14.99.21)
- O2 + FMNH2 + Aldehydes <=> H2O + FMN + hn + Carboxylates (rxn19132, EC 1.14.14.3)
- hn [outside] <=> hn [inside] (rxn31154)
- O2 + FMNH2 + Long-chain aldehyde <=> H2O + FMN + Higher fatty acid + hn (rxn40320)
- excited state (2E,5E)-6-(3,4-dihydroxyphenyl)-2-hydroxy-4-oxohexa-2,5-dienoate <=> hn + ground state (2E,5E)-6-(3,4-dihydroxyphenyl)-2-hydroxy-4-oxohexa-2,5-dienoate (rxn40892)
- ATP + O2 + Photinus luciferin <=> CO2 + PPi + AMP + hn (rxn42254, EC 1.13.12.7)
- NADP + Chlorophyllide <=> NADPH + H+ + hn (rxn42262, EC 1.3.1.33)
- Oxidized-Plastocyanins [inside] + Reduced-ferredoxins [outside] <=> hn [inside] + Oxidized-ferredoxins [outside] + Plastocyanin-Reduced [inside] (rxn42904, EC 1.97.1.12)
- O2 + (D-firefly luciferyl)adenylate <=> AMP + H+ + hn + firefly oxyluciferin-dioxetanone (rxn43288)
- O2 + Oplophorus luciferin <=> CO2 + hn (rxn43597, EC 1.13.12.13)
- H2O + ATP + O2 + Watasenia luciferin <=> CO2 + PPi + AMP + H+ + hn (rxn43875, EC 1.13.12.8)
- 2 O2 + Latia luciferin + Donor-H2 <=> H2O + CO2 + Formate + H+ + hn + Acceptor (rxn44359, EC 1.14.99.21)
- O2 + FMNH2 + Long-Chain-Aldehydes <=> H2O + FMN + H+ + hn + Long-Chain-Fatty-Acids (rxn46291, EC 1.14.14.3)
- O2 [inside] + 4 H+ [inside] + 2 Plastoquinol-9 [inside] <=> 2 H2O [inside] + 4 H+ [outside] + 2 Plastoquinone A [inside] + hn [inside] (rxn46370, EC 1.10.3.9)
- Excited-GFP <=> hn + GFP (rxn46486)
- NADP + Divinyl chlorophyllide a <=> NADPH + H+ + Divinylprotochlorophyllide + hn (rxn46549)
- O2 + Cypridina luciferin <=> CO2 + hn (rxn47085, EC 1.13.12.6)
- O2 + reduced krill luciferin <=> H2O + hn + oxidized krill luciferin (rxn47921)
- Excited-blue-fluorescent-proteins <=> hn + BFP (rxn48193)
Consumed in:
- hn + Rhodopsin <=> Bathorhodopsin (rxn11969)
- Provitamin D3 + hn <=> Vitamin D3 (rxn11981)
- Ergosterol + hn <=> Vitamin D2 (rxn11990)
- 2 H2O + 4 hn + 2 Plastoquinone <=> O2 + 2 Plastoquinol (rxn16345, EC 1.10.3.9)
- Oxidizedferredoxin + hn + Reduced plastocyanin <=> Reducedferredoxin + Oxidized plastocyanin (rxn16384, EC 1.97.1.12)
- 2 H2O + 2 Plastoquinone A + 4 hn <=> O2 + 2 Plastoquinol-9 (rxn20632, EC 1.10.3.9)
- hn + Rhodopsins <=> Metarhodopsins-II (rxn22994)
- hn + Retinochromes <=> Metaretinochromes (rxn23609)
- hn + Metarhodopsins-II <=> Rhodopsins (rxn23612)
- hn + Rhodopsin-Rh1 <=> Metarhodopsin-Rh1 (rxn23620)
- hn + Oxidized-ferredoxins + Plastocyanin-Reduced <=> Oxidized-Plastocyanins + Reduced-ferredoxins (rxn26754, EC 1.97.1.12)
- 2 H2O + 2 NADP + 3 ADP + 3 Phosphate + 8 hn <=> 3 ATP + 2 NADPH + O2 + 2 H+ (rxn31320)
- 2 ADP + 2 Phosphate + 2 hn <=> 2 ATP (rxn31379)
- 3 ADP + 3 Phosphate + 3 H+ + 8 hn <=> 3 H2O + 3 ATP (rxn32035)
- 2 H2O + 2 NADP + 8 hn <=> 2 NADPH + O2 + 2 H+ (rxn33418)
- H2O [inside] + NADP [inside] + 4 hn [outside] <=> NADPH [inside] + 0.5 O2 [inside] + H+ [inside] (rxn33886)
- hn <=> (nothing) (rxn33887)
- Oxidizedferredoxin + 2 hn + 2 Plastocyanin(Cu+) <=> Reducedferredoxin + 2 Plastocyanin(Cu2+) (rxn34263)
- 2 H2O + 4 H+ + 2 Plastoquinone A + 4 hn <=> O2 + 2 plastoquinol A (rxn37614, EC 1.10.3.9)
- hn + (6-4) photoproduct (in DNA) <=> DNA-Adjacent-Pyrimidines (rxn41033, EC 4.1.99.13)
- Caffeate + hn <=> (2Z)-3-(3,4-dihydroxyphenyl)prop-2-enoic acid (rxn41305)
- hn + a thymine-thymine (6-4) photoproduct in DNA <=> thymidylyl-(3'-5')-thymidylate (in DNA) (rxn41365)
- hn + a dimer of adjacent 2'-deoxycytidines in DNA <=> two adjacent 2'-deoxycytidines in DNA (rxn41843, EC 4.1.99.3)
- hn + a dimer of adjacent thymidines in DNA <=> thymidylyl-(3'-5')-thymidylate (in DNA) (rxn42424)
- hn + DNA-deoxycytidine-thymidine-dimer <=> DNA-Cytosines + DNA-thymidines (rxn42450)
- hn + a cytosine-cytosine (6-4) photoproduct in DNA <=> H+ + two adjacent 2'-deoxycytidines in DNA (rxn43113)
- H+ + ocdca + hn <=> CO2 + Heptadecane (rxn43333, EC 4.1.1.106)
- hn + DNA-thymidine-deoxycytidine-dimer <=> DNA-Cytosines + DNA-thymidines (rxn43452)
- hn + Nonadjacent-pyrimidine-dimer-in-DNA <=> 2 DNA-pyrimidines (rxn43754)
- hn + a dimer of adjacent thymidine and 2'-deoxycytidine in DNA <=> adjacent thymidine-2'-deoxycytidine in DNA (rxn44964)
- H+ + hn + Long-Chain-Fatty-Acids <=> CO2 + Long-Chain-Alkanes (rxn45244)
- hn + a thymine-cytidine (6-4) photoproduct in DNA <=> adjacent thymidine-2'-deoxycytidine in DNA (rxn45295)
- hn + Adjacent-pyrimidine-dimer-in-DNA <=> DNA-Adjacent-Pyrimidines (rxn46072)
- hn + Metarhodopsin-Rh1 <=> Rhodopsin-Rh1 (rxn46146)
- hn + DNA-deoxycytidine-dimer <=> 2 DNA-Cytosines (rxn46417)
- H+ + Palmitate + hn <=> CO2 + Pentadecane (rxn46862)
- hn + DNA-thymidine-dimer <=> 2 DNA-thymidines (rxn48141)
- hn + a dimer of adjacent 2'-deoxycytidine and thymidine in DNA <=> adjacent 2'-deoxycytidine-thymidine in DNA (rxn48252)